Candidate Homo sapiens genes, from OCR of the figure and alias matching: C2, IRF3, NFATC1

Caption: TLR-independent innate immune responses. Infection triggers increased intracellular Ca2+ concentration through interaction of bradykinin with the bradykinin B2 receptor (B2-R) among other mechanisms. Target innate immune cells utilize Ca2+ to activate the Ca-dependent signaling pathway leading to the activation of NFATc1. Intracellular T. cruzi is recognized by NOD1, activating NF-κB. T. cruzi is also recognized by unknown molecules leading to the activation of TBK1 and IRF3. Altogether the mechanisms participate in the induction of an effective immune response against the parasite.
Paper: Nonimmune Cells Contribute to Crosstalk between Immune Cells and Inflammatory Mediators in the Innate Response to Trypanosoma cruzi Infection. Maria Pilar Aoki, et al. J Parasitol Res. 2012;2012:737324. PMC3159004, Figure 2
Pathway figure: TLR-independent innate immune responses
